# NDUFS2
Organism: Homo sapiens
Identifier: O75306
Protein name: NADH dehydrogenase [ubiquinone] iron-sulfur protein 2, mitochondrial

Regulation collected from pathway and interaction resources:
CCNB1+CDK1 complex activates NDUFS2 [SIGNOR; PMID 24746669]
CDK1 (Cyclin-dependent kinase 1) activates NDUFS2 [PhosphoSite, SIGNOR; PMID 24746669]
Signalling regulators without a cited paper, each activates NDUFS2: TP73 [Wang]
FOXP3 (Forkhead box protein P3) regulates transcription of NDUFS2 [HTRIdb; PMID 20554955]
Phosphorylation at Ser364 by CDK1 [PhosphoSite, SIGNOR; PMID 24746669]; CCNB1 [PhosphoSite, SIGNOR; PMID 24746669]

Intercellular roles and location: intracellular